mitochondrial transcription & RNA processing (Dmel)
Organism: Drosophila melanogaster
Type: Gene Ontology causal activity model
Gene products: CG10914, CG13850, CG14450, CG2100, CG2124, CG31759, Dbp21E2, MTPAP, PNPase, PolrMT, RNaseZ, SLIRP1, Suv3, TFAM, angel, beg, bsf, mTTF, mTerf3, mTerf5, mldr, mt:ATPase6, mt:ND6, mt:lrRNA, mt:srRNA, mtTFB2, rswl, scu

Activities:
1. mitochondrial promoter sequence-specific DNA binding, enabled by TFAM [GO_REF:0000024]
   occurs in: mitochondrion [PMID 11554753]
   part of: transcription initiation at mitochondrial promoter [GO_REF:0000024]
   directly positively regulates (+) step 7 (PolrMT DNA-directed RNA polymerase activity) [GO_REF:0000024]
2. mitochondrial transcription factor activity, enabled by mtTFB2 [GO_REF:0000033]
   occurs in: mitochondrion [PMID 15060065]
   part of: transcription initiation at mitochondrial promoter [GO_REF:0000033]
   directly positively regulates (+) step 7 (PolrMT DNA-directed RNA polymerase activity) [GO_REF:0000024]
3. transcription elongation factor activity, enabled by CG14450 [GO_REF:0000024]
   occurs in: mitochondrial nucleoid [GO_REF:0000033]
   part of: transcription elongation by mitochondrial RNA polymerase [FB:FBrf0174215, GO_REF:0000002]
   directly positively regulates (+) step 7 (PolrMT DNA-directed RNA polymerase activity) [GO_REF:0000024]
4. transcription regulator inhibitor activity, enabled by mTerf5 [PMID 22784680]
   occurs in: mitochondrion [PMID 22784680]
   part of: termination of mitochondrial transcription [PMID 22784680]
   directly negatively regulates (-) step 5 (mTTF sequence-specific double-stranded DNA binding) [PMID 22784680]
5. sequence-specific double-stranded DNA binding, enabled by mTTF [PMID 12626700]
   occurs in: mitochondrion [PMID 12626700]
   part of: termination of mitochondrial transcription [PMID 15845400]
   directly negatively regulates (-) step 7 (PolrMT DNA-directed RNA polymerase activity) [PMID 15845400]
6. nucleic acid binding, enabled by mTerf3 [GO_REF:0000002]
   occurs in: mitochondrion [GO_REF:0000033]
   part of: negative regulation of mitochondrial transcription [PMID 19366610, PMID 23300484]
   is causally upstream of, negative effect (-) step 7 (PolrMT DNA-directed RNA polymerase activity) [PMID 23300484]
7. DNA-directed RNA polymerase activity, enabled by PolrMT [PMID 35449456]
   occurs in: mitochondrion [GO_REF:0000110]
   part of: mitochondrial transcription [GO_REF:0000033]
   is constitutively upstream of step 10 (mldr ribonuclease P activity) [PMID 35449456]; step 18 (CG2124 RNA endonuclease activity) [PMID 35449456]
8. activity of scu (part of mitochondrial ribonuclease P complex) [PMID 34199774]
   occurs in: mitochondrial matrix [PMID 34199774]
   part of: mitochondrial tRNA 5'-end processing (part of mitochondrial polycistronic RNA processing) [PMID 34199774]
   directly positively regulates (+) step 9 (rswl activity) [PMID 34199774]
9. activity of rswl (part of mitochondrial ribonuclease P complex) [PMID 34199774]
   occurs in: mitochondrial matrix [PMID 34199774]
   part of: mitochondrial tRNA 5'-end processing (part of mitochondrial polycistronic RNA processing) [PMID 34199774]
   directly positively regulates (+) step 10 (mldr ribonuclease P activity) [PMID 38779769]
10. ribonuclease P activity, enabled by mldr (part of mitochondrial ribonuclease P complex) [GO_REF:0000033]
   occurs in: mitochondrial matrix [PMID 34199774]
   part of: mitochondrial tRNA 5'-end processing (part of mitochondrial polycistronic RNA processing) [GO_REF:0000033]
   directly positively regulates (+) step 11 (RNaseZ 3'-tRNA processing endoribonuclease activity) [PMID 34199774]
11. 3'-tRNA processing endoribonuclease activity, enabled by RNaseZ [PMID 29045449]
   occurs in: mitochondrial matrix [PMID 34199774]
   part of: mitochondrial tRNA 3'-end processing (part of mitochondrial polycistronic RNA processing) [PMID 26553808]
   is constitutively upstream of step 12 (Dbp21E2 RNA helicase activity) [PMID 29045449]; step 21 (beg RNA folding chaperone)
   provides input for step 23 (MTPAP poly(A) RNA polymerase activity) [PMID 31365523]; step 13 (CG2100 CCA tRNA nucleotidyltransferase activity) [PMID 29045449]
12. RNA helicase activity, enabled by Dbp21E2 [GO_REF:0000024]
   input: mt:lrRNA [GO_REF:0000024]
   occurs in: mitochondrial matrix [GO_REF:0000024]
   part of: mitochondrial large ribosomal subunit assembly [GO_REF:0000024]
13. CCA tRNA nucleotidyltransferase activity, enabled by CG2100 [GO_REF:0000024]
   occurs in: mitochondrial matrix [GO_REF:0000024]
   part of: tRNA 3'-terminal CCA addition (part of mitochondrial tRNA 3'-end processing) [GO_REF:0000024]
14. mRNA binding, enabled by bsf [GO_REF:0000024]
   occurs in: mitochondrial matrix [PMID 28814717]
   part of: mitochondrial mRNA polyadenylation [PMID 31365523]
   directly positively regulates (+) step 23 (MTPAP poly(A) RNA polymerase activity) [PMID 31365523]
15. mRNA binding, enabled by SLIRP1 [GO_REF:0000024]
   occurs in: mitochondrial matrix [PMID 28814717]
   part of: mitochondrial mRNA polyadenylation [GO_REF:0000024]
   directly positively regulates (+) step 23 (MTPAP poly(A) RNA polymerase activity) [GO_REF:0000002]
16. mRNA binding, enabled by bsf [GO_REF:0000024]
   occurs in: mitochondrial matrix [PMID 28814717]
   part of: negative regulation of mitochondrial mRNA catabolic process [PMID 31365523]
   directly negatively regulates (-) step 24 (Suv3 RNA helicase activity) [PMID 31365523]
17. activity of CG13850 [PMID 36180430]
   occurs in: mitochondrial matrix [PMID 36180430]
   part of: mitochondrial mRNA processing (part of mitochondrial polycistronic RNA processing) [PMID 36180430]
   is causally upstream of, positive effect (+) step 18 (CG2124 RNA endonuclease activity) [PMID 36180430]
18. RNA endonuclease activity, enabled by CG2124 [GO_REF:0000024]
   occurs in: mitochondrial matrix [GO_REF:0000033]
   part of: mitochondrial polycistronic RNA processing [GO_REF:0000024]
   provides input for step 19 (angel RNA 2',3'-cyclic phosphatase activity) [GO_REF:0000024]
19. RNA 2',3'-cyclic phosphatase activity, enabled by angel [PMID 36180430]
   input: mt:ND6 [PMID 36180430]; mt:ATPase6 [PMID 36180430]
   occurs in: mitochondrial matrix [PMID 36180430]
   part of: mitochondrial mRNA 3'-end processing [PMID 36180430]
   is constitutively upstream of step 23 (MTPAP poly(A) RNA polymerase activity) [PMID 36180430]
20. RNA folding chaperone, enabled by CG10914 [GO_REF:0000024]
   occurs in: mitochondrial matrix [GO_REF:0000024]
   part of: mitochondrial small ribosomal subunit assembly [GO_REF:0000024]
   is constitutively upstream of step 21 (beg RNA folding chaperone) [GO_REF:0000024]
21. RNA folding chaperone, enabled by beg [GO_REF:0000024]
   input: mt:srRNA [GO_REF:0000024]
   occurs in: mitochondrial matrix [GO_REF:0000111]
   part of: mitochondrial small ribosomal subunit assembly [GO_REF:0000024]
22. RNA helicase activity, enabled by Suv3 [GO_REF:0000002]
   occurs in: mitochondrial matrix [GO_REF:0000024]
   part of: mitochondrial RNA 3'-end processing [GO_REF:0000033]
   directly positively regulates (+) step 23 (MTPAP poly(A) RNA polymerase activity) [PMID 31365523]
23. poly(A) RNA polymerase activity, enabled by MTPAP [PMID 27176048]
   occurs in: mitochondrial matrix [PMID 27176048]
   part of: mitochondrial mRNA polyadenylation (part of mitochondrial mRNA 3'-end processing) [PMID 27176048]
   is constitutively upstream of step 26 (CG31759 poly(A)-specific ribonuclease activity) [GO_REF:0000024]; step 24 (Suv3 RNA helicase activity) [PMID 26152302]
24. RNA helicase activity, enabled by Suv3 (part of mitochondrial degradosome) [GO_REF:0000002]
   occurs in: mitochondrial matrix [GO_REF:0000024]
   part of: mitochondrial RNA catabolic process [PMID 31365523]
   directly positively regulates (+) step 25 (PNPase 3'-5'-RNA exonuclease activity) [PMID 31365523]
25. 3'-5'-RNA exonuclease activity, enabled by PNPase (part of mitochondrial degradosome) [GO_REF:0000033]
   occurs in: mitochondrial matrix [GO_REF:0000024]
   part of: mitochondrial RNA catabolic process [PMID 31365523]
26. poly(A)-specific ribonuclease activity, enabled by CG31759 [GO_REF:0000024]
   occurs in: mitochondrial matrix [GO_REF:0000024]
   part of: mitochondrial RNA 3'-end processing [GO_REF:0000024]